Organisms with evidence: Aspergillus rugulosus
Source: MetaCyc
The source copy stores no step order; order and directions below are inferred from shared metabolites.

Steps:
1. linoleate + ATP + H+ => linoleyl-AMP + diphosphate (EC 6.1.-.-)
   enzyme: linoleyl-AMP ligase [Aspergillus rugulosus], encoded by EcdI (K0E2F3)
2. linoleyl-AMP + a soluble [acyl-carrier protein] => a linoleyl-[acp] + AMP + H+ (EC 6.1.-.-)
   enzyme: linoleyl-AMP ligase [Aspergillus rugulosus], encoded by EcdI (K0E2F3)
   follows step 9
3. a linoleyl-[acp] + L-ornithine + ATP => a lineolate-L-ornithyl-[acp] + ADP + phosphate + H+ (EC 6.3.2.-)
   enzyme: echinocandin synthetase [Aspergillus rugulosus], encoded by EcdA (K0E4D7)
4. a lineolate-L-ornithyl-[acp] + L-threonine + ATP => a linoleoyl-L-ornithyl-L-threonyl-[acp] + ADP + phosphate + H+ (EC 6.3.2.-)
   enzyme: echinocandin synthetase [Aspergillus rugulosus], encoded by EcdA (K0E4D7)
5. a linoleoyl-L-ornithyl-L-threonyl-[acp] + trans-4-hydroxy-L-proline + ATP => a lineolate-L-ornithine-L-threonine-trans-hydroxy-L-prolyl-[acp] + ADP + phosphate + H+ (EC 6.3.2.-)
   enzyme: echinocandin synthetase [Aspergillus rugulosus], encoded by EcdA (K0E4D7)
6. a lineolate-L-ornithine-L-threonine-trans-hydroxy-L-prolyl-[acp] + 3-hydroxy-L-homotyrosine + ATP => a lineolate-L-ornithine-L-threonine-trans-hydroxy-L-proline-3-hydroxy-L-homotyrosyl-[acp] + ADP + phosphate + H+ (EC 6.3.2.-)
   enzyme: echinocandin synthetase [Aspergillus rugulosus], encoded by EcdA (K0E4D7)
7. a lineolate-L-ornithine-L-threonine-trans-hydroxy-L-proline-3-hydroxy-L-homotyrosyl-[acp] + L-threonine + ATP => a lineolate-L-ornithine-L-threonine-trans-hydroxy-L-proline-3-hydroxy-L-homotyrosine-L-threonyl-[acp] + ADP + phosphate + H+ (EC 6.3.2.-)
   enzyme: echinocandin synthetase [Aspergillus rugulosus], encoded by EcdA (K0E4D7)
8. a lineolate-L-ornithine-L-threonine-trans-hydroxy-L-proline-3-hydroxy-L-homotyrosine-L-threonyl-[acp] + 3-hydroxy-4-methyl-L-proline + ATP => a lineolate-L-ornithine-L-threonine-trans-hydroxy-L-proline-3-hydroxy-L-homotyrosine-L-threonine-4-methyl-3-hydroxy-prolyl-[acp] + ADP + phosphate + H+ (EC 6.3.2.-)
   enzyme: echinocandin synthetase [Aspergillus rugulosus], encoded by EcdA (K0E4D7)
9. a lineolate-L-ornithine-L-threonine-trans-hydroxy-L-proline-3-hydroxy-L-homotyrosine-L-threonine-4-methyl-3-hydroxy-prolyl-[acp] => echinocandin D + a soluble [acyl-carrier protein] + H+ (EC 6.3.2.-)
   enzyme: echinocandin synthetase, gene not recorded
10. echinocandin D + 2 NADPH + 2 H+ + 2 oxygen => echinocandin C + 2 NADP+ + 2 H2O (EC 1.14.13.-)
   enzyme: echinocandine D hydroxylase [Aspergillus rugulosus], encoded by EcdH (K0E684)
11. echinocandin C + NADPH + H+ + oxygen => echinocandin B + NADP+ + H2O
   no enzyme is linked to this step in the database

Genes (3): EcdI, EcdA, EcdH

The pathway described above is: echinocandin B biosynthesis

Identifier: PWY-7650
Pathway class: Lipopeptide Biosynthesis
Expected taxonomic range: Fungi
